Enzyme: sulfoquinovose monooxygenase
EC 1.14.14.181
Class: Oxidoreductases > Acting on paired donors, with incorporation or reduction of molecular oxygen > With reduced flavin or flavoprotein as one donor, and incorporation of one atom of oxygen into the other donor
Systematic name: 6-sulfo-D-quinovose,FMNH2:oxygen oxidoreductase
Also called: 6-deoxy-6-sulfo-D-glucose monooxygenase; smoC (gene name); squD (gene name)

Reaction:
* 6-sulfo-D-quinovose + FMNH2 + O2 = 6-dehydro-D-glucose + FMN + sulfite + H2O

Reactions in KEGG:
* Sulfoquinovose + Reduced FMN + Oxygen <=> 6-Dehydro-D-glucose + FMN + Sulfite + H2O (R13017)
* 6-Sulfo-alpha-D-quinovose + Reduced FMN + Oxygen <=> 6-Dehydro-D-glucose + FMN + Sulfite + H2O (R13569)
* 6-Sulfo-beta-D-quinovose + Reduced FMN + Oxygen <=> 6-Dehydro-D-glucose + FMN + Sulfite + H2O (R13570)

Substrates:
* 6-sulfo-D-quinovose; FMNH2; O2

Products:
* 6-dehydro-D-glucose; FMN; sulfite; H2O

Pathways:
* Sulfoquinovose metabolism (ec00566)
* Metabolic pathways (ec01100)

Comment:
* The enzyme, characterized from the bacteria Agrobacterium fabrum and Rhizobium oryzae, is involved in a D-sulfoquinovose degradation pathway. FMNH2 is provided by an associated FMN reductase [SmoA, EC 1.5.1.42, FMN reductase (NADH)].

Orthologs:
* sulfoquinovose monooxygenase (smoC, squD, K26058)

History:
* EC 1.14.14.181 created 20022

References:
* Liu J et al. Mechanistically diverse pathways for sulfoquinovose degradation in bacteria. ACS Catal 11:14740-14750 (2021)
* Sharma M et al. Oxidative desulfurization pathway for complete catabolism of sulfoquinovose by bacteria. Proc Natl Acad Sci U S A 119:e2116022119 (2022) PMID:35074914
